An enzyme

Reaction:
* 6-acetyl-D-glucose + H2O = D-glucose + acetate

Reactions in KEGG:
* 6-Acetyl-D-glucose + H2O <=> D-Glucose + Acetate (R00327)

Substrates:
* 6-acetyl-D-glucose; H2O

Products:
* D-glucose; acetate

This enzyme is 6-acetylglucose deacetylase.
EC 3.1.1.33
Class: Hydrolases > Acting on ester bonds > Carboxylic-ester hydrolases
Systematic name: 6-acetyl-D-glucose acetylhydrolase
Also called: 6-O-acetylglucose deacetylase

History:
* EC 3.1.1.33 created 1972

References:
* DUFF RB and WEBLEY DM. Metabolism of 6-O-acetyl-D-glucopyranose and other monoacetyl-sugars by strains of Bacillus megaterium and other soil organisms. Biochem J 70:520-8 (1958) PMID:13596370
